# MTF1 (metal regulatory transcription factor 1)

Organism: Homo sapiens
Source: OmniPath curated transcription factor targets

Targets, with the resources that list them (7):
- ACO1 (aconitase 1): CollecTRI, DoRothEA, TRRUST; PMID 16886906
- GCLC (glutamate-cysteine ligase catalytic subunit): CollecTRI, DoRothEA, ExTRI, GEREDB, GOA, SIGNOR, TRRUST; PMID 15378601, 9582278
- MCAT (malonyl-CoA-acyl carrier protein transacylase): CollecTRI, DoRothEA, ExTRI, SIGNOR, TRRUST; PMID 10026134, 10605938, 11551972, 12716893, 15378601, 16423564, 17363595, 18023887 and 4 more
- PGF (placental growth factor): CollecTRI, DoRothEA, ExTRI, TRRUST; PMID 11289150, 19022893, 19956853
- PRNP (prion protein (Kanno blood group)): CollecTRI, DoRothEA, TRRUST; PMID 18990686
- SNCB (synuclein beta): CollecTRI, DoRothEA, ExTRI, TRRUST; PMID 21386983
- SOD1 (superoxide dismutase 1): CollecTRI, DoRothEA, GEREDB, SIGNOR, TRRUST; PMID 15378601
